Allochenodeoxycholate
KEGG compound C17664
Also called: Allochenodeoxycholic acid; 3alpha,7alpha-Dihydroxy-5alpha-cholanoic acid

## Properties
- Formula: C24H40O4
- Exact mass: 392.2927
- Mol weight: 392.57

## Pathways
- Secondary bile acid biosynthesis (map00121)

## Classification
- Lipids > ST  Sterol lipids > ST04 Bile acids and derivatives > ST0401 C24 bile acids, alcohols, and derivatives

## Cross-references
- PubChem: 96024007
- ChEBI: 81258
- LIPIDMAPS: LMST04010036
- NIKKAJI: J14.876H
